Pathway figure: Dual role of autophagy in acute myeloid leukemia
Paper: The dual role of autophagy in acute myeloid leukemia. Wonhyoung Seo, et al. J Hematol Oncol. 2022;15:51. PMC9077970, F2
Text mining of the figure suggests these Homo sapiens genes: FLT3, SIRT1, STAT3, ATF4, RET, ULK1, PML, ATG5, ATG7, MYC, TFEB, IDH1, IDH2, WWP1
Text mining of the figure suggests these Mus musculus genes: Flt3, Sirt1, Stat3, Atf4, Ret, Ulk1, Pml, Atg5, Atg7, Myc, Tfeb, Idh1, Idh2, Wwp1

Caption: Oncogenic mutations linking autophagy to the tumorigenesis and anticancer effects in AML. The FLT-ITD3 mutation in AML cells increases ATF4 protein-mediated basal autophagy to promote tumorigenesis. Overexpression of the enzyme sirtuin 1 is frequently observed in AML patients with FLT3-ITD mutation, although the role of sirtuin 1 in AML autophagy is unclear. A RET protein in FLT3-dependent AML inhibits autophagy via mTORC1 pathways, while the RET inhibitor suppresses leukemic cell proliferation by autophagic degradation of mutant FLT3. Also, a FLT3-ITD inhibitor induces expression of the lipid ceramide to execute lethal mitophagy. Inactivation of WWP1 induces autophagy to impair tumor growth. Inhibition of c-KITN822K blocks constitutive activation of c-KIT and induces both apoptosis and autophagy. The transcription factor TFEB induces AML differentiation and apoptosis through the IDH1/2–TET2 axis in Myc protein-deficient conditions. The mutant NPM1 gene activates leukemogenic autophagy through PML/AKT signaling, ULK1 protein stabilization, and PKM2 enzyme-mediated phosphorylation of the Beclin-1 protein. The KITD816V mutation in AML constitutively activates the STAT3 signaling pathway, enhancing basal autophagy to promote AML cell proliferation. The U2AF1S34F mutation increases autophagy flux through the Foxo3a transcription factor. AML cells with the TP53wild type gene can survive through ATG5/7 protein-mediated autophagy. The Hsp70 inhibitor, 17-AAG, under a condition of metabolic stress, induces degradation of TP53R248Q in AML through chaperone-mediated autophagy
